Schematic representation of the synthesis process of the nanodrug LHMD
Pioneering biomimetic biomaterial for leukemia therapy enhancement: a review. Xiang Yao, et al. Front Bioeng Biotechnol. 2025 Nov 27;13(NA). PMC12695826, F12

(A) Schematic representation of the synthesis process of the nanodrug LHMD. (B) Schematic representation of enhanced anti-tumour immunity mediated by chemotherapy and STING pathway in LHMD. (C) Bioluminescence images on days 0, 7, 14, and 21 of treatment. (D) Body weight changes in AML-loaded mice in different treatment groups. (E) Survival curves and (F) Spleen pictures and weight curves (Wang et al., 2023)
